2-nitrobutanedioate (cpd39624) in ModelSEED biochemistry

formula C4H2NO6, charge -3; SMILES O=C([O-])C[C-](C(=O)[O-])[N+](=O)[O-]; InChIKey RXQIPIRPZGXNIA-UHFFFAOYSA-L

Synonyms: nitrosuccinate

ChEBI 180682

Formed in:
- 3 NADPH + 3 O2 + L-Aspartate + H+ => 4 H2O + 3 NADP + 2-nitrobutanedioate (rxn56644)
- NADPH + O2 + (2S)-2-nitrosobutanedioate => H2O + NADP + 2-nitrobutanedioate (rxn56651)
Consumed in:
- H+ + 2-nitrobutanedioate <=> Nitrite + Fumarate (rxn56652)